putB to putP operon
Bacillus subtilis 168, SubtiWiki

Genes in order:
1. putB (BSU_03200): proline dehydrogenase (L-proline, FAD)
2. putC (BSU_03210): 1-pyrroline-5-carboxylate dehydrogenase
3. putP (BSU_03220): high affinity proline permease

Repressed by: codY
Activated by: putR, spo0A
Sigma factor: sigA
